Spermine biosynthesis: steps and enzymes across species

Class: Amine and polyamine biosynthesis. Curated in 5 organisms.

Sub-pathway: spermine from spermidine
Step 1 of 1:
- Spermine synthase (EC 2.5.1.22), 4 proteins: S-adenosyl 3-(methylsulfanyl)propylamine + spermidine = spermine + S-methyl-5'-thioadenosine + H(+)
- Spermine synthase SPE4 (EC 2.5.1.22), 1 protein: S-adenosyl 3-(methylsulfanyl)propylamine + spermidine = spermine + S-methyl-5'-thioadenosine + H(+)
